A KEGG module

## Required orthologs, block by block
(1) complex of galactitol PTS system EIIA component (gatA, sgcA, K02773) + galactitol PTS system EIIB component (gatB, sgcB, K02774) + galactitol PTS system EIIC component (gatC, sgcC, K02775) Genes: E. coli gatA, sgcA, gatB, sgcB, sgcC.

## Logical definition
K02773+K02774+K02775

This module is PTS system, galactitol-specific II component.
KEGG module M00279
Type: Structural complex Pathway ko00052 ko02060 Brite ko02000 Reference module
This entry has been withdrawn from the current release.
